MNXR181274: alcohol dehydrogenase [NAD(P)+]

Reaction: (R)-(+)-citronellal (MNXM5387) + NADPH (MNXM738702) = NADP(+) (MNXM5) + (1R,2S,4R)-borneol (MNXM733357)
Not balanced or not checked.
Compounds:
- (R)-(+)-citronellal (MNXM5387; chebi:299), C10H18O, charge 0, SMILES CC(C)=CCC[C@@H](C)CC=O
- NADPH (MNXM738702; chebi:57783), C21H26N7O17P3, charge -4, SMILES NC(=O)C1=CN([C@@H]2O[C@H](COP(=O)([O-])OP(=O)([O-])OC[C@H]3O[C@@H](N4C=NC5=C4N=CN=C5N)[C@H](OP(=O)([O-])[O-])[C@@H]3O)[C@@H](O)[C@H]2O)C=CC1
- NADP(+) (MNXM5; chebi:58349), C21H25N7O17P3, charge -3, SMILES NC(=O)C1=CC=C[N+]([C@@H]2O[C@H](COP(=O)([O-])OP(=O)([O-])OC[C@H]3O[C@@H](N4C=NC5=C4N=CN=C5N)[C@H](OP(=O)([O-])[O-])[C@@H]3O)[C@@H](O)[C@H]2O)=C1
- (1R,2S,4R)-borneol (MNXM733357; chebi:15393), C10H18O, charge 0, SMILES CC1(C)[C@@H]2CC[C@@]1(C)[C@@H](O)C2
EC numbers: 1.1.1.71 (alcohol dehydrogenase [NAD(P)(+)])

The same reaction in each source database:
- ModelSEED rxn35939 (alcohol dehydrogenase [NAD(P)+]; ALCOHOL-DEHYDROGENASE-NADP+-RXN.c.metaexp.CPD-12885_CPD-1903_NADP_NADPH; alcohol dehydrogenase [NAD(P)]; alcohol:NAD(P)+ oxidoreductase; aldehyde reductase (NADPH/NADH); retinal reductase): NADP + H+ + d-Borneol = NADPH + (R)-(+)-Citronellal
